EPHA forward signaling
Signed pathway graph from NCI-PID. Organism: Homo sapiens.
Genes (13): ARHGEF15, CBL, CDK5, CRK, EFNA1, EFNA2, EFNA5, EPHA3, EPHA4, EPHA8, NGEF, PLCG1, ROCK1

EPHA4 promotes (+) proteasomal ubiquitin-dependent protein catabolic process (process)
Ephrin A1/EPHA4 is a complex of cell-cell signaling, Ephrin A1/EPHA4, EPHA4, EFNA1
EPHA3 promotes (+) proteasomal ubiquitin-dependent protein catabolic process (process)
Ephrin A5/EPHA3 is a complex of cell-cell signaling, Ephrin A5/EPHA3, EPHA3, EFNA5
Ephrin A5/EPHA3-4-5-6-7 is a complex of cell-cell signaling, EPHA3-4-5-6-7, EFNA5
Ephrin A5/EPHA3-4-5-6-7 activates or gives rise to (+) RhoA/GTP; CDK5
CDK5 promotes (+) axon guidance (process)
GTP activates or gives rise to (+) GDP; RhoA/GTP
RhoA/GDP activates or gives rise to (+) GDP; RhoA/GTP
Src Family Kinases-active activates or gives rise to (+) CBL
Ephrin A1/EPHA4/VSM-RhoGEF is a complex of ARHGEF15, Ephrin A1/EPHA4
Ephrin A1/EPHA4/VSM-RhoGEF activates or gives rise to (+) RhoA/GTP
Ephrin A5/EPHA3/Crk is a complex of CRK, Ephrin A5/EPHA3
Ephrin A5/EPHA3/Crk activates or gives rise to (+) RhoA/GTP
Ephrin A2/EPHA3-4-5-6-7 is a complex of cell-cell signaling, EPHA3-4-5-6-7, EFNA2
Ephrin A2/EPHA3-4-5-6-7 activates or gives rise to (+) RhoA/GTP
Ephrin A2/EPHA3-4-5-6-7 promotes (+) actin filament depolymerization (process)
Ephrin A1/EPHA1-4 is a complex of cell-cell signaling, EPHA1-4, EFNA1
Ephrin A1/EPHA1-4 activates or gives rise to (+) CBL
CBL promotes (+) proteasomal ubiquitin-dependent protein catabolic process (process)
CBL/CRK family is a complex of CRK family, CBL
Ephrin A5/EPHA8 is a complex of cell-cell signaling, EPHA8, EFNA5
Ephrin A5/EPHA8 activates or gives rise to (+) PI3K Class IB family
PI3K Class IB family promotes (+) beta-integrin mediated adhesion (process); cell migration (process)
Ephrin A3-5/EPHA4 is a complex of cell-cell signaling, EPHA4, Ephrin A3-5
Ephrin A3-5/EPHA4 activates or gives rise to (+) PLCG1
PLCG1 promotes (+) neuron projection morphogenesis (process)
Ephrin A1/EPHA1-4/Ephexin is a complex of Src Family Kinases-active, NGEF, Ephrin A1/EPHA1-4
Ephrin A1/EPHA1-4/Ephexin activates or gives rise to (+) RhoA/GTP
RhoA/GTP activates or gives rise to (+) ROCK1
RhoA/GTP promotes (+) regulation of stress fiber formation (process)
RhoA/GTP suppresses (-) cell-cell adhesion (process)
ROCK1 promotes (+) axon guidance (process)
Ephrin A5/EPHA3-4-5-6-7/Src Family Kinases is a complex of Src Family Kinases, Ephrin A5/EPHA3-4-5-6-7
Ephrin A5/EPHA3-4-5-6-7/Src Family Kinases promotes (+) axon guidance (process)
Ephrin A1/EPHA4/VAV2-VAV3 is a complex of VAV2-VAV3, Ephrin A1/EPHA4
Ephrin A1/EPHA4/VAV2-VAV3 promotes (+) axon guidance (process)